OptFlux repository model AraGEM: Serine drain
Organism: Arabidopsis thaliana
1 reaction.

- L-Seryl-tRNA(Ser)_c [cytosol] → L-Serine_biomass [biomass] + tRNA(Ser)_c [cytosol]. Bc10, no gene assigned.